MNXR186115: (+)-dihydrokaempferol 3',5'-hydroxylase

Reaction: (2R,3R)-dihydrokaempferol (MNXM1125) + 2 Reduced flavin (MNXM728242) + 2 O2 (MNXM735438) = 2 Flavin (MNXM729101) + (2R,3R)-dihydromyricetin (MNXM733711) + 2 H2O (WATER)
Not balanced or not checked.
Compounds:
- (2R,3R)-dihydrokaempferol (MNXM1125; chebi:15401), C15H12O6, charge 0, SMILES O=C1C2=C(O)C=C(O)C=C2O[C@H](C2=CC=C(O)C=C2)[C@H]1O
- Reduced flavin (MNXM728242; seedM:cpd21035), C12H11N4O2*, charge 0, SMILES [*]N1C2=CC(C)=C(C)C=C2NC2C(=O)NC(=O)N=C21
- O2 (MNXM735438; chebi:15379), O2, charge 0, SMILES O=O
- Flavin (MNXM729101; seedM:cpd11630), C12H9N4O2*, charge 0, SMILES [*]N1C2=CC(C)=C(C)C=C2N=C2C(=O)NC(=O)N=C21
- (2R,3R)-dihydromyricetin (MNXM733711; chebi:28429), C15H12O8, charge 0, SMILES O=C1C2=C(O)C=C(O)C=C2O[C@H](C2=CC(O)=C(O)C(O)=C2)[C@H]1O
- H2O (WATER; mnx:WATER), H2O, charge 0, SMILES [H]O[H]

The same reaction in each source database:
- ModelSEED rxn45113 ((+)-dihydrokaempferol 3',5'-hydroxylase): 2 O2 + Aromadendrin + 2 Reduced flavin = 2 H2O + 2 H+ + Ampelopsin + 2 Flavin
